Larocque2014 - Metabolic reconstruction of Clostridium difficile pathogenic strain 630 (iMLTC806cdf) (BioModels MODEL1409240004): PEP-dependent transporter
Organism: Clostridioides difficile 630
18 reactions.

1. D-fructose transport phosphotransferase
   phosphoenolpyruvate [cytosol] + D-fructose [extracellular] => pyruvate [cytosol] + D-fructose-6-phosphate [cytosol]

2. UDP-N-acetylglucosamine-enolpyruvate Transport
   phosphoenolpyruvate [cytosol] + H2O [cytosol] + UDP-N-acetylglucosamine-enolpyruvate [extracellular] => pyruvate [cytosol] + phosphate [cytosol] + UDP-N-acetylglucosamine-enolpyruvate [cytosol]

3. Galactitol pep transporter
   phosphoenolpyruvate [cytosol] + galactitol [extracellular] => pyruvate [cytosol] + galactitol-1-phosphate [cytosol]

4. maltose transport phosphotranferase
   phosphoenolpyruvate [cytosol] + maltose [extracellular] => pyruvate [cytosol] + maltose 6-phosphate [cytosol]

5. trehalose transport phosphotranferase
   phosphoenolpyruvate [cytosol] + trehalose [extracellular] => pyruvate [cytosol] + trehalose 6-phosphate [cytosol]

6. PEP dependant alpha-D-mannose Transport
   phosphoenolpyruvate [cytosol] + alpha-D-mannose [extracellular] => pyruvate [cytosol] + D-mannose 6-phosphate [cytosol]

7. alpha-D-glucose transport phosphotranferase
   phosphoenolpyruvate [cytosol] + alpha-D-glucose [extracellular] => pyruvate [cytosol] + alpha-D-glucose 6-phosphate [cytosol]

8. 2-O-(6-phospho-alpha-D-mannosyl)-D-glycerate Transport
   phosphoenolpyruvate [cytosol] + H2O [cytosol] + 2-O-(6-phospho-alpha-D-mannosyl)-D-glycerate [extracellular] => pyruvate [cytosol] + phosphate [cytosol] + 2-O-(6-phospho-alpha-D-mannosyl)-D-glycerate [cytosol]

9. cellobiose transport phosphotranferase
   phosphoenolpyruvate [cytosol] + cellobiose [extracellular] => pyruvate [cytosol] + cellobiose 6-phosphate [cytosol]

10. sucrose transport phosphotranferase
   phosphoenolpyruvate [cytosol] + sucrose [extracellular] => pyruvate [cytosol] + sucrose-6-phosphate [cytosol]

11. D-glucosamine transporter
   phosphoenolpyruvate [cytosol] + N-acetyl-beta-D-glucosamine [extracellular] => pyruvate [cytosol] + N-acetyl-D-glucosamine-6-phosphate [cytosol]

12. mannitol transport phosphotranferase
   phosphoenolpyruvate [cytosol] + mannitol [extracellular] => pyruvate [cytosol] + mannitol-1-phosphate [cytosol]

13. diacetylchitobiose transport phosphotranferase
   phosphoenolpyruvate [cytosol] + diacetylchitobiose [extracellular] => pyruvate [cytosol] + 2 H+ [cytosol] + diacetylchitobiose-6-phosphate [cytosol]

14. D-fructose transport phosphotransferase
   phosphoenolpyruvate [cytosol] + D-fructose [extracellular] => pyruvate [cytosol] + fructose-1-phosphate [cytosol]

15. Tagatose transport, EC 2.7.1.69
   phosphoenolpyruvate [cytosol] + tagatose [extracellular] => pyruvate [cytosol] + tagatose-6-phosphate [cytosol]

16. D-sorbitol transport phosphotranferase
   phosphoenolpyruvate [cytosol] + D-sorbitol [extracellular] => pyruvate [cytosol] + D-sorbitol-6-phosphate [cytosol]

17. D-glucose transport phosphotranferase
   phosphoenolpyruvate [cytosol] + beta-D-glucose [extracellular] => pyruvate [cytosol] + beta-D-glucose-6-phosphate [cytosol]

18. L-fuculose PTS transporter
   phosphoenolpyruvate [cytosol] + L-fuculose [extracellular] => pyruvate [cytosol] + L-fuculose 1-phosphate [cytosol]